# Acylphosphatase (yccX, b0968, UniProt P0AB65); also called Acylphosphate phosphohydrolase

Organism: Escherichia coli K-12 MG1655
EC: 3.6.1.7
Location: Cytoplasmic
General function: Involved in acylphosphatase activity
Specific function: An acylphosphate + H(2)O = a carboxylate + phosphate

## Reactions
Water <=> Carboxylate + Phosphate (R00539)
Water + Benzoyl phosphate => Benzoic acid + Phosphate
Water + an acyl phosphate => Phosphate + a carboxylate + Hydrogen ion
An acylphosphate + Water => a carboxylate + Inorganic phosphate

## Pathways
1,4-Dichlorobenzene degradation (ec00627); Benzoate degradation via CoA ligation (ec00632); Microbial metabolism in diverse environments (ec01120); Pyruvate metabolism (ec00620)

## Metabolites
3-Phospho-D-glycerate; 3-phospho-D-glyceroyl phosphate; Acetic acid; Acetylphosphate; Benzoyl phosphate; Dodecanoate (N-C12:0); Dodecanoly-phosphate (n-C12:0); Glyceric acid 1,3-biphosphate; Hexadecanoyl-phosphate (n-C16:0); Hydrogen ion; Inorganic phosphate; Octadecanoate (N-C18:0); Octadecanoyl-phosphate (n-C18:0); Octadecanoyl-phosphate (n-C18:1); Octadecenoate (N-C18:1); Palmitic acid; Phosphate; tetradecanoate (n-C14:0); Tetradecanoyl-phosphate (n-C14:0); Tetradecenoate (N-C14:1); Water

## Gene Ontology
Function: acylphosphatase activity; catalytic activity; hydrolase activity; hydrolase activity, acting on acid anhydrides; hydrolase activity, acting on acid anhydrides, in phosphorus-containing anhydrides

## References
PMID 9278503, PMID 16738553, PMID 8905232, PMID 17021943, PMID 17134700